COX8C (Homo sapiens): relations recorded in Recon X
These relations were computed from reaction records, so a cited paper may support only one of the underlying steps.

COX8C catalyses a step that follows the step catalysed by ALDH1B1 [PMID 10453733, 10869362, 11047755, 12241082]; ALDH2 [PMID 10453733, 10869362, 11047755, 12241082]; ALDH3A2 [PMID 10453733, 10869362, 11047755, 12241082]; ALDH7A1 [PMID 10453733, 10869362, 11047755, 12241082]; ALDH9A1 [PMID 10453733, 10869362, 11047755, 12241082]; CYB5D1 [PMID 10869362, 12241082, 18831974]; SUOX [PMID 10869362, 12241082, 14729666]; VNN1 [PMID 10453733, 10869362, 11047755, 12241082]; VNN2 [PMID 10453733, 10869362, 11047755, 12241082]; VNN3P [PMID 10453733, 10869362, 11047755, 12241082].
COX8C catalyses a step that precedes the step catalysed by ALDH1B1 [PMID 10453733, 10869362, 11047755, 12241082]; ALDH2 [PMID 10453733, 10869362, 11047755, 12241082]; ALDH3A2 [PMID 10453733, 10869362, 11047755, 12241082]; ALDH7A1 [PMID 10453733, 10869362, 11047755, 12241082]; ALDH9A1 [PMID 10453733, 10869362, 11047755, 12241082]; CYB5D1 [PMID 10869362, 12241082, 18831974]; SOD2 [PMID 9376114, 10869362, 12241082, 12649272]; SUOX [PMID 10869362, 12241082, 14729666]; VNN1 [PMID 10453733, 10869362, 11047755, 12241082]; VNN2 [PMID 10453733, 10869362, 11047755, 12241082]; VNN3P [PMID 10453733, 10869362, 11047755, 12241082].
COX8C controls consumption of ferrocytochrome c [PMID 10869362, 12241082].
COX8C controls production of ferricytochrome c [PMID 10869362, 12241082]; superoxide [PMID 10869362, 12241082].
COX8C is in a complex with COX4I1; COX4I2; COX5A; COX5B; COX6A1; COX6A2; COX6B1; COX6B2; COX6C; COX7A1; COX7A2; COX7A2L; COX7B; COX7B2; COX7C; COX8A.